hypoxia-inducible factor-proline dioxygenase
Rhea reaction RHEA:48400

Enzyme classification: EC 1.14.11.29, hypoxia-inducible factor-proline dioxygenase
Equation: L-prolyl-[hypoxia-inducible factor alpha subunit] + 2-oxoglutarate + O2 = trans-4-hydroxy-L-prolyl-[hypoxia-inducible factor alpha subunit] + succinate + CO2
Left side:
- L-prolyl-[hypoxia-inducible factor alpha subunit]: GENERIC:12093; reactive part L-proline residue (CHEBI:50342)
- 2-oxoglutarate [2-oxoglutarate(2−)]: CHEBI:16810; formula C5H4O5, charge -2; SMILES O=C([O-])CCC(=O)C(=O)[O-]
- O2 [dioxygen]: CHEBI:15379; formula O2, charge 0; SMILES O=O
Right side:
- trans-4-hydroxy-L-prolyl-[hypoxia-inducible factor alpha subunit]: GENERIC:12094; reactive part trans-4-hydroxy-L-proline residue (CHEBI:61965)
- succinate [succinate(2−)]: CHEBI:30031; formula C4H4O4, charge -2; SMILES O=C([O-])CCC(=O)[O-]
- CO2 [carbon dioxide]: CHEBI:16526; formula CO2, charge 0; SMILES O=C=O
Reaction SMILES (left to right): *C(=O)[C@@H]1CCCN1*.O=C([O-])CCC(=O)C(=O)[O-].O=O>>*C(=O)[C@@H]1C[C@@H](O)CN1*.O=C([O-])CCC(=O)[O-].O=C=O
Status: approved, chemically balanced.
Gene Ontology function: GO:0160082 hypoxia-inducible factor-proline dioxygenase activity
Cross-references: MetaCyc RXN-11320
Specific form of: L-prolyl-[protein] + 2-oxoglutarate + O2 = trans-4-hydroxy-L-prolyl-[protein] + succinate + CO2 (RHEA:63484)

Enzymes curated in Swiss-Prot (12 proteins, 4 organisms):
- Caenorhabditis elegans: egl-9, Hypoxia-inducible factor prolyl hydroxylase (G5EBV0; experimental; PMID:11595184, PMID:19737748)
- Homo sapiens (Human): EGLN2, Prolyl hydroxylase EGLN2 (Q96KS0; experimental; PMID:11595184, PMID:12039559, PMID:15925519); EGLN1, Egl nine homolog 1 (Q9GZT9; experimental; PMID:25129147); EGLN3, Prolyl hydroxylase EGLN3 (Q9H6Z9; experimental; PMID:11598268); P4HTM, Transmembrane prolyl 4-hydroxylase (Q9NXG6; experimental; PMID:17726031)
- Rattus norvegicus (Rat): Egln1, Egl nine homolog 1 (P59722; by similarity); Egln3, Prolyl hydroxylase EGLN3 (Q62630; by similarity); Egln2, Prolyl hydroxylase EGLN2 (Q6AYU4; experimental; PMID:15925519)
- Mus musculus (Mouse): P4htm, Transmembrane prolyl 4-hydroxylase (Q8BG58; by similarity); Egln3, Prolyl hydroxylase EGLN3 (Q91UZ4; by similarity); Egln2, Prolyl hydroxylase EGLN2 (Q91YE2; by similarity); Egln1, Egl nine homolog 1 (Q91YE3; by similarity)

Literature: PMID:11292861, PMID:11292862, PMID:25129147, PMID:12039559, PMID:19737748, PMID:11598268, PMID:11595184, PMID:12163023, PMID:15705570
